Candidate Homo sapiens genes, from OCR of the figure and alias matching: SMO, PTCH1, SUFU, GLI2, SHH

Caption: Models of the SHH signaling pathway in cancer. (A) Type I: Ligand-independent activation occurs due to either PTCH1 or SUFU inactivating mutations (blue X) or SMO activating mutations (yellow star), which lead to the constitutive activation of GLI effectors, even in the absence of the N-SHH ligand. (B) Type II: Ligand-dependent autocrine activation. Cancer cells both synthesize and bind to the SHH ligand, resulting in a positive auto-loop activation of the SHH pathway. (C) Type III: Ligand-dependent paracrine activation. Cancer cells secrete the SHH ligand, which is bound by the stromal cells leading to SHH pathway activation in the stroma. The stroma reacts by secreting back various cancer-stimulating signals, such as growth factors to the tumor tissue. (D) Type IIIb: Reverse paracrine activation. Cancer cells receive SHH ligand secreted from the stroma, leading to SHH signaling activation in the tumor cells and upregulation of survival signals. SHH, Sonic hedgehog; PTCH1, patched 1; SUFU, SUFU negative regulator of hedgehog signaling; SMO, smoothened, frizzled class receptor; GLI, GLI family zinc finger.
Paper: Sonic Hedgehog signaling pathway in gynecological and genitourinary cancer (Review). Anna Kotulak-Chrząszcz, et al. Int J Mol Med. 2021 Jun;47(6):106. PMC8057295, F4
Pathway figure: Models of the SHH signaling pathway in cancer
